Ethanol indirectly interferes with DNA integrity by affecting key points (labeled in red) or enzymes in folate metabolism
Colorectal Cancer and Alcohol Consumption—Populations to Molecules. Marco Rossi, et al. Cancers (Basel). 2018 Feb;10(2):38. PMC5836070, Figure 2

Ethanol indirectly interferes with DNA integrity by affecting key points (labeled in red) or enzymes in folate metabolism. From these key points, DNA synthesis and methylation are hindered. A reduction in folic acid levels decreases all reactions in the above pathway. Reducing methionine synthase (MTR) activity inhibits both DNA synthesis and DNA methylation. Reducing methionine synthase (MAT) and DNA methyltransferase (DNMT) activities inhibits DNA methylation.

Automatic matches of the figure's words to Homo sapiens gene names (unchecked): DHFR, BHMT, MTR, MTHFR
